CSF1 (SGD:S000004077)
Organism: Saccharomyces cerevisiae S288C
Type: Gene Ontology causal activity model

Annotated activities:
- CSF1 has no recorded molecular function [no data found: GO_REF:0000015]
- CSF1 acts causally upstream of or within phosphatidylethanolamine metabolic process (part of GPI anchor biosynthetic process) [mutant phenotype: PMID 35015055]
- CSF1 acts in regulation of membrane lipid distribution (part of phospholipid homeostasis; part of cellular response to hydrostatic pressure; occurs in endoplasmic reticulum-plasma membrane contact site) [mutant phenotype: PMID 42341035]
- CSF1 acts in protein maturation [mutant phenotype: PMID 19433630]
- CSF1 acts in fermentation [mutant phenotype: PMID 10781556]
Other statements:
- CSF1 (active in endoplasmic reticulum-plasma membrane contact site) [direct assay: PMID 35015055]
- CSF1 (active in mitochondria-associated endoplasmic reticulum membrane contact site) [direct assay: PMID 35015055]
- CSF1 (located in mitochondrion) [high throughput direct assay: PMID 14576278]
- CSF1 (located in mitochondrion) [high throughput direct assay: PMID 16823961]